Caption: Death receptors mediated apoptotic pathway of pancreatic cancer induced by herbal medicines.
Paper: Apoptosis Triggering, an Important Way for Natural Products From Herbal Medicines to Treat Pancreatic Cancers. Meiyan Li, et al. Front Pharmacol. 2021;12:796300. PMC8863938, F1
Pathway figure: Apoptosis Triggering, an Important Way for Natural Products From Herbal Medicines to Treat Pancreatic Cancers
